Organism: Porphyromonas gingivalis (strain ATCC BAA-308 / W83)

Sub-pathway: lipid IV(A) from (3R)-3-hydroxytetradecanoyl-[acyl-carrier-protein] and UDP-N-acetyl-alpha-D-glucosamine
Step 2 of 6: Bifunctional enzyme LpxC/FabZ, gene lpxC/fabZ (PG_0071), UniProt Q7MXT8, EC 3.5.1.108, 4.2.1.59
  a UDP-3-O-[(3R)-3-hydroxyacyl]-N-acetyl-alpha-D-glucosamine + H2O = a UDP-3-O-[(3R)-3-hydroxyacyl]-alpha-D-glucosamine + acetate [RHEA:67816]
  a (3R)-hydroxyacyl-[ACP] = a (2E)-enoyl-[ACP] + H2O [RHEA:13097]
  Cofactors: Zn(2+)
  Location: Cytoplasm
  Function: Catalyzes the hydrolysis of UDP-3-O-myristoyl-N-acetylglucosamine to form UDP-3-O-myristoylglucosamine and acetate, the committed step in lipid A biosynthesis.
  Function: Involved in unsaturated fatty acids biosynthesis. Catalyzes the dehydration of short chain beta-hydroxyacyl-ACPs and long chain saturated and unsaturated beta-hydroxyacyl-ACPs.
Step 4 of 6: UDP-2,3-diacylglucosamine hydrolase, gene PG_1778, UniProt Q7MTZ8, EC 3.6.1.54
  UDP-2-N,3-O-bis[(3R)-3-hydroxytetradecanoyl]-alpha-D-glucosamine + H2O = 2-N,3-O-bis[(3R)-3-hydroxytetradecanoyl]-alpha-D-glucosaminyl 1-phosphate + UMP + 2 H(+) [RHEA:25213]
  Cofactors: Mn(2+)
  Location: Cell inner membrane; Peripheral membrane protein; Cytoplasmic side. Cytoplasm
  Evidence for the pathway: by similarity
Step 6 of 6: Tetraacyldisaccharide 4'-kinase, gene lpxK (PG_0638), UniProt Q7MWH4, EC 2.7.1.130
  a lipid A disaccharide + ATP = a lipid IVA + ADP + H(+) [RHEA:67840]
  Function: Transfers the gamma-phosphate of ATP to the 4'-position of a tetraacyldisaccharide 1-phosphate intermediate (termed DS-1-P) to form tetraacyldisaccharide 1,4'-bis-phosphate (lipid IVA).
  Evidence for the pathway: by sequence model

Pathway: lipid IV(A) biosynthesis (glycolipid biosynthesis) in Porphyromonas gingivalis (strain ATCC BAA-308 / W83).
